Target: RGS13
Organism: Homo sapiens
Identifier: O14921
Protein name: Regulator of G protein signaling 13

Regulation collected from pathway and interaction resources:
- PRKACA (cAMP-dependent protein kinase catalytic subunit alpha) activates RGS13 [PhosphoSite, SIGNOR, iPTMnet; PMID 20974683]
- AR (Androgen receptor) regulates transcription of RGS13 [HTRIdb; PMID 20610535]
- E2F4 (Transcription factor E2F4) regulates transcription of RGS13 [HTRIdb; PMID 17531812]
- Phosphorylation at Thr41 by PRKACA [PhosphoSite, SIGNOR; PMID 20974683]

Intercellular roles and location: intracellular, receptor